Relations of Homo sapiens PSMG3 in Comparative Toxicogenomics Database, through Pathway Commons
Gene-to-gene relations here were derived automatically, often by joining two papers through a shared chemical. They need not mean that one gene acts on the other.

PSMG3 has its expression controlled by PIK3CA [PMID 20453058].
PSMG3 is affected by 4,4'-sulfonyldiphenol [PMID 31601247]; Resveratrol [PMID 19167446]; all-trans-retinoic acid [PMID 33167477]; aristolochic acid A [PMID 33212167]; atrazine [PMID 22378314]; benzo[a]pyrene diol epoxide I [PMID 20382639]; bisphenol A [PMID 29161229, 29275510, 31601247]; coumestrol [PMID 19167446]; doxorubicin [PMID 29803840]; hydralazine [PMID 17183730]; ivermectin [PMID 32959892]; ketoconazole [PMID 36621641]; silicon dioxide [PMID 25895662]; sodium arsenite [PMID 34032870]; temozolomide [PMID 31758290]; trichostatin A [PMID 28542535]; valproic acid [PMID 17183730, 25979313, 29154799].